# NiaR regulon

Organism: Clostridium botulinum A str. ATCC 3502
Source: RegPrecise 3
Regulator type: Transcription factor
Regulation mode: repressor
Size: 4 genes in 2 operons
Method: comparative genomics reconstruction; positions are relative to the first gene's start codon

Regulated operons:
Operon niaX
  Site: TACTAATGTATATACACTTAAC at -41 (score 6)
  niaX (CBO2620): Substrate-specific component NiaX of predicted niacin ECF transporter
Operon nadA-nadB-nadC
  Site: TATATATGTATATACACATGTA at -51 (score 6.2)
  nadA (CBO1448): Quinolinate synthetase (EC 4.1.99.-)
  nadB (CBO1447A): L-aspartate oxidase (EC 1.4.3.16)
  nadC (CBO1447): Quinolinate phosphoribosyltransferase [decarboxylating] (EC 2.4.2.19)

Biological process: NAD biosynthesis
Effector: Niacin
Regulator family: NiaR
Regulator locus tag: CBO0009
Regulog: NiaR - Clostridia-1
